Target: NPW
Organism: Homo sapiens
Identifier: Q8N729
Protein name: Neuropeptide W

Regulation collected from pathway and interaction resources:
HIF1A (Hypoxia-inducible factor 1-alpha) regulates transcription of NPW [HTRIdb; PMID 19828020]

Intercellular roles and location: ecm, extracellular, ligand, secreted